Regulator: LMX1B (LIM homeobox transcription factor 1 beta)
Species: Homo sapiens
Database: CollecTRI2
Regulator class: DNA-binding transcription factor
Content: signed links from curated resources and from text mining of abstracts (ExTRI2); counts in brackets are statements of an increase or a decrease

Activated targets (30):
- CD2AP (CD2 associated protein): ExTRI2, TRRUST; PMID 11956244
- CDKN1B (cyclin dependent kinase inhibitor 1B): ExTRI2; PMID 21880902
- COL4A4 (collagen type IV alpha 4 chain): ExTRI2, TRRUST, GEREDB (2 up, 0 down); PMID 11175791
- CXCL8 (C-X-C motif chemokine ligand 8): ExTRI2, CytReg (2 up, 0 down); PMID 18996370
- EBF1 (EBF transcription factor 1): ExTRI2; PMID 15229182
- EMX2 (empty spiracles homeobox 2): ExTRI2; PMID 22417325
- EN1 (engrailed homeobox 1): ExTRI2 (2 up, 1 down); PMID 30930745, 26444681
- EN2 (engrailed homeobox 2): ExTRI2; PMID 30930745
- FGF8 (fibroblast growth factor 8): ExTRI2, GEREDB (5 up, 1 down); PMID 12399317, 17166916, 26444681
- HESX1 (HESX homeobox 1): Pavlidis2021; PMID 16527264
- IFNG (interferon gamma): ExTRI2; PMID 36133743
- IL6 (interleukin 6): ExTRI2, CytReg (6 up, 1 down); PMID 18996370, 24720768, 36133743
- LMX1A (LIM homeobox transcription factor 1 alpha): GOA
- MATN1 (matrilin 1): ExTRI2; PMID 22417325
- MATN4 (matrilin 4): ExTRI2; PMID 22417325
- MMP13 (matrix metallopeptidase 13): ExTRI2; PMID 36133743
- MMP3 (matrix metallopeptidase 3): ExTRI2; PMID 36133743
- NLRP2 (NLR family pyrin domain containing 2): TRRUST; PMID 10767331
- NPHS2 (NPHS2 stomatin family member, podocin): ExTRI2, TRRUST (2 up, 0 down); PMID 11956244, 11956245, 19562271, 18253764
- PCDHAC2 (protocadherin alpha subfamily C, 2): ExTRI2; PMID 31355748
- PITX3 (paired like homeodomain 3): ExTRI2, GOA (2 up, 0 down); PMID 23308148
- PSMD10 (proteasome 26S subunit, non-ATPase 10): ExTRI2; PMID 32960116
- PTX3 (pentraxin 3): ExTRI2 (2 up, 0 down); PMID 12846974, 10725922
- SLC6A4 (solute carrier family 6 member 4): ExTRI2; PMID 21246047, 17151281
- TCF3 (transcription factor 3): TRRUST, GEREDB; PMID 10767331
- TH (tyrosine hydroxylase): ExTRI2; PMID 23308148, 22426839
- TNF (tumor necrosis factor): ExTRI2; PMID 36133743
- TPH2 (tryptophan hydroxylase 2): ExTRI2 (3 up, 0 down); PMID 21246047, 17151281, 20649486
- WNT1 (Wnt family member 1): ExTRI2, GOA (6 up, 2 down); PMID 24431302, 17166916, 10751174, 26444681, 21880902, 12399317, 33409653, 27502145
- WNT7A (Wnt family member 7A): ExTRI2; PMID 22417325

Repressed targets (14):
- FN1 (fibronectin 1): ExTRI2, NTNU Curated (0 up, 4 down); PMID 24785190, 24310985
- ALPP (alkaline phosphatase, placental): ExTRI2; PMID 35563615
- NR4A2 (nuclear receptor subfamily 4 group A member 2): ExTRI2, GOA (1 up, 1 down); PMID 31387183
- CASP3 (caspase 3): ExTRI2, NTNU Curated (0 up, 4 down); PMID 24785190, 24310985
- NPHS1 (NPHS1 adhesion molecule, nephrin): ExTRI2; PMID 11956244
- HES1 (hes family bHLH transcription factor 1): ExTRI2, NTNU Curated (0 up, 2 down); PMID 21880902
- PLXNC1 (plexin C1): ExTRI2; PMID 29038581
- ALPL (alkaline phosphatase, biomineralization associated): ExTRI2; PMID 35563615
- IBSP (integrin binding sialoprotein): ExTRI2; PMID 35563615
- OTX2 (orthodenticle homeobox 2): ExTRI2 (1 up, 1 down); PMID 26444681, 17166916
- RUNX2 (RUNX family transcription factor 2): ExTRI2; PMID 35563615
- ZIC1 (Zic family zinc finger 1): ExTRI2, NTNU Curated (0 up, 2 down); PMID 15229182
- BGLAP (bone gamma-carboxyglutamate protein): ExTRI2; PMID 35563615
- PAX2 (paired box 2): ExTRI2; PMID 22397680

Targets with no sign in the literature, given a positive sign by the database's default rules (21):
- ABRA (actin binding Rho activating protein): ExTRI2; PMID 23990680
- ARL4C (ARF like GTPase 4C): ExTRI2; PMID 23990680
- COL3A1 (collagen type III alpha 1 chain): GEREDB; PMID 12819019
- COL4A1 (collagen type IV alpha 1 chain): TRRUST; PMID 12602071
- COL4A3 (collagen type IV alpha 3 chain): ExTRI2, GEREDB; PMID 11175791
- CORIN (corin, serine peptidase): ExTRI2; PMID 21880902
- DRGX (dorsal root ganglia homeobox): ExTRI2; PMID 15229182
- FRZB (frizzled related protein): ExTRI2; PMID 15183306
- GDF5 (growth differentiation factor 5): ExTRI2; PMID 15183306
- GFRA1 (GDNF family receptor alpha 1): ExTRI2; PMID 35832649
- HECTD1 (HECT domain E3 ubiquitin protein ligase 1): ExTRI2; PMID 35832649
- LDB1 (LIM domain binding 1): ExTRI2; PMID 12792813
- NEUROG2 (neurogenin 2): ExTRI2; PMID 21880902
- PAX6 (paired box 6): ExTRI2; PMID 17166916
- PHOX2A (paired like homeobox 2A): ExTRI2; PMID 21752929, 33409653
- SFRP2 (secreted frizzled related protein 2): ExTRI2; PMID 15183306
- SIX1 (SIX homeobox 1): ExTRI2; PMID 15183306
- SIX2 (SIX homeobox 2): ExTRI2; PMID 15183306
- SLC18A2 (solute carrier family 18 member A2): ExTRI2; PMID 21246047
- SLIT2 (slit guidance ligand 2): ExTRI2; PMID 21880902
- TLX3 (T cell leukemia homeobox 3): ExTRI2; PMID 15229182
